Decrease, dihydrotestosterone (DHT) levels leads to Impaired, urethral tube closure
Key event relationship 3172, AOP-Wiki
Upstream event: Decrease, dihydrotestosterone (DHT) levels
Downstream event: Impaired, urethral tube closure

Taxa (evidence): Vertebrates (moderate)
Life stages: Development (high)
Sex: Unspecific (moderate)

Part of:
- Decreased, Chicken Ovalbumin Upstream Promoter Transcription Factor II (COUP-TFII) leads to Hypospadias, increased (AOP 527)

Description:
In this key event relationship we are focused on the decrease in dihydrotestosterone levels and resulting impairment of urethral tube closure. Decreases in dihydrotestosterone levels can cause a host of developmental issues, but here we present evidence from empirical studies in which induced decreases in dihydrotestosterone result in abnormal urethral tube development.

Evidence collection:
This Key Event Relationship was developed as part of an Environmental Protection Agency effort to represent putative AOPs from peer-reviewed literature which were heretofore unrepresented in the AOP-Wiki. Palermo et al. (2021) focused on identifying Adverse Outcome Pathways associated with adverse male reproductive outcomes from phthalate exposure through review of existing literature, and provided initial network analysis.
Authors of KER 3172 did a further evaluation of published peer-reviewed literature to provide additional evidence in support of the key event relationship.

Biological plausibility:
Predominantly in laboratory mammal studies, dihydrotestosterone levels and resulting histological malformations have been studied via toxicant exposure (especially from phthalates), and shown a consistent response with increased problems with urethral tube malformation. Decreased dihydrotestosterone levels impair organogenesis for proper urethra formation through altered growth and development.

Empirical evidence:
Species | Duration | Dose | Decreased Dihydrotestosterone? | Impaired urethral tube closure? | Summary | Citation
Rat (Rattus norvegicus) | 40 days | 250, 500, 700 mg/kg/d DBP, 1, 12.5, 25 mg/kg/d flutamide in utero, followed through development. | yes | yes | Sprague-Dawley rats, dose-dependent decrease in dihydrotestosterone levels and resulting increased impairment of urethral tube closure at 700 mg/kg/d DBP and 25 mg/kg/d flutamide. | Kim et al. (2010)
Rat (Rattus norvegicus) | 8 days | 750 mg/kg/d DEHP, mixture treatment with genstein to study moderation of DEHP response in utero | yes | yes | Sprague-Dawley rats, decreased dihydrotestosterone levels and resulting increased impairment of urethral tube closure. | Shi et al. (2024)
Mouse (Mus musculus) | 4 days | 100, 200, 300 mg/kg/day finasteride in utero, gene knockout study. | yes | yes | C57BL/6 mice, Mafb mutant mice, decrease in dihydrotestosterone levels and resulting impairment of urethral tube closure at all doses. | Suzuki et al. (2015)

Taxonomic applicability:
Life Stage: Occurs during development, during and after gonad differentiation..
Sex: Applies to both males and females.
Taxonomic: Most representative studies have been done in mammals (humans, lab mice, lab rats); plausible for all vertebrates.

References:
Kim, T.S., Jung, K.K., Kim, S.S., Kang, I.H., Baek, J.H., Nam, H.-S., Hong, S.-K., Lee, B.M., Hong, J.T., Oh, K.W., Kim, H.S., Han, S.Y., and Kang, T.S. 2010. Effects of in Utero Exposure to DI(n-Butyl) Phthalate on
Development of Male Reproductive Tracts in Sprague-Dawley Rats. Journal of Toxicology and
Environmental Health, Part A 73(21-22): 1544-1559.
Palermo, C.M., Foreman, J.E., Wikoff, D.S., and Lea, I. 2021. Development of a putative adverse outcome pathway network for male rat reproductive tract abnormalities with specific considerations for the androgen sensitive window of development. Current Research in Toxicology 2: 254–271.
Shi, B. He, E., Chang, K., Xu, G., Meng, Q., Xu, H., Chen, Z., Wang, X., Jia, M., Sun, W., Zhao, W., Zhao, H., Dong, L., and Cui, H. 2024. Genistein prevents the production of hypospadias induced by Di-(2-ethylhexyl) phthalate through androgen signaling and antioxidant response in rats. Journal of Hazardous Materials 466: 133537.
Suzuki, H., Suzuki, K., and Yamada, G. 2015. Systematic analyses of murine masculinization processes
based on genital sex differentiation parameters. Development, Growth, and Differentiation 57: 639–647.
NOTE: Italics indicate edits from John Frisch